MNXR167242: reaction in the MetaNetX namespace

Reaction: malonyl-CoA + (10Z,13Z,16Z,19Z,22Z,25Z)-octacosahexaenoyl-CoA + H(+) = CO2 + 3-oxo-(12Z,15Z,18Z,21Z,24Z,27Z)-triacontahexaenoyl-CoA + CoA
Mass and charge balanced.
Compounds:
- malonyl-CoA (MNXM1106093; chebi:57384), C24H33N7O19P3S, charge -5, SMILES CC(C)(COP(=O)([O-])OP(=O)([O-])OC[C@H]1O[C@@H](N2C=NC3=C2N=CN=C3N)[C@H](O)[C@@H]1OP(=O)([O-])[O-])[C@@H](O)C(=O)NCCC(=O)NCCSC(=O)CC(=O)[O-]
- (10Z,13Z,16Z,19Z,22Z,25Z)-octacosahexaenoyl-CoA (MNXM145934; chebi:74312), C49H74N7O17P3S, charge -4, SMILES CC/C=C\C/C=C\C/C=C\C/C=C\C/C=C\C/C=C\CCCCCCCCC(=O)SCCNC(=O)CCNC(=O)[C@H](O)C(C)(C)COP(=O)([O-])OP(=O)([O-])OC[C@H]1O[C@@H](N2C=NC3=C2N=CN=C3N)[C@H](O)[C@@H]1OP(=O)([O-])[O-]
- H(+) (MNXM1; mnx:PROTON), H, charge 1, SMILES [H+]
- CO2 (MNXM13; chebi:16526), CO2, charge 0, SMILES O=C=O
- 3-oxo-(12Z,15Z,18Z,21Z,24Z,27Z)-triacontahexaenoyl-CoA (MNXM146087; chebi:74313), C51H76N7O18P3S, charge -4, SMILES CC/C=C\C/C=C\C/C=C\C/C=C\C/C=C\C/C=C\CCCCCCCCC(=O)CC(=O)SCCNC(=O)CCNC(=O)[C@H](O)C(C)(C)COP(=O)([O-])OP(=O)([O-])OC[C@H]1O[C@@H](N2C=NC3=C2N=CN=C3N)[C@H](O)[C@@H]1OP(=O)([O-])[O-]
- CoA (MNXM727276; chebi:57287), C21H32N7O16P3S, charge -4, SMILES CC(C)(COP(=O)([O-])OP(=O)([O-])OC[C@H]1O[C@@H](N2C=NC3=C2N=CN=C3N)[C@H](O)[C@@H]1OP(=O)([O-])[O-])[C@@H](O)C(=O)NCCC(=O)NCCS

The same reaction in each source database:
- Rhea 36967: (10Z,13Z,16Z,19Z,22Z,25Z)-octacosahexaenoyl-CoA + malonyl-CoA + H(+) = 3-oxo-(12Z,15Z,18Z,21Z,24Z,27Z)-triacontahexaenoyl-CoA + CO2 + CoA
